Automatic matches of the figure's words to Homo sapiens gene names (unchecked): TRPV4, TRPC1, PIEZO1, LOX, LOXL2

Caption: Therapeutic strategies targeting mechanical pathologies in tumors. Therapeutic strategies targeting tumor mechanical pathologies can be broadly categorized into three classes: external mechanical interventions, normalization of mechanical microenvironment and modulation of intracellular signaling pathways. External mechanical interventions include focused ultrasound, MNPs and implantable hydrogels, exerting biomechanical modulation through distinct mechanisms. Focused ultrasound enhances drug penetration via sonoporation [135] or induces tissue ablation [136]. Magnetic fields apply periodic traction force to trigger tumor cell death with the use of MNPs [137]. Biohybrid chiral hydrogels inhibits GSC stemness and enhances postoperative GBM therapy [138]. Mechanical microenvironment normalization focuses on two important components of ECM, collagen and HA, through collagen degradation via bacteria expressing collagenase (ST-SOT) [139], inhibition of collagen crosslinking using LOX inhibitors [140] or LOXL2 inhibitors [141], and HA degradation using PEGylated hyaluronidase [142] or engineered hyaluronidase systems based on bacteria [143], viruses [144] or CAR T cells [145]. Alternatively, normalization can be achieved by inhibiting ECM synthesis instead of promoting degradation, through TGF-β blockade [146] or CTGF blockade [147]. Finally, modulation of intracellular mechanotransduction targets key signaling molecules. Inhibition of mechanosensors includes Piezo1 blockade [148–150], TRPV4 blockade [151], TRPC1 blockade [152], integrin blockade [153–155]. Inhibition strategies targeting signaling pathways include calcineurin inhibitors [156, 157], FAK inhibitors [158–160], ROCK inhibitors [161, 162] and non-muscle myosin II inhibitors [163, 164]. At the transcriptional level, YAP/TAZ activity can be suppressed by simvastatin, verteporfin, ION537 or IK-930 [165–168]
Paper: Mechanical regulation of microenvironment remodeling in brain tumors: from mechanism to therapy. Heng Fan, et al. J Neuroinflammation. 2026;23(NA). PMC13326260, F6
Pathway figure: Therapeutic strategies targeting mechanical pathologies in tumors
